A drug

Properties
- Formula: C25H22N6O3
- Exact mass: 454.1753
- Mol weight: 454.48

Efficacy
- Antineoplastic, Bruton's tyrosine kinase inhibitor

Targets
- BTK

Pathways of the targets
- Platelet activation (hsa04611)
- B cell receptor signaling pathway (hsa04662)
- Fc epsilon RI signaling pathway (hsa04664)

Class
- Antineoplastic
- DG01918  Tyrosine kinase inhibitor
- DG02022  BTK inhibitor

The drug described above: Tirabrutinib (USAN/INN)
KEGG drug D12594

Classification
- Anatomical Therapeutic Chemical (ATC) classification > L ANTINEOPLASTIC AND IMMUNOMODULATING AGENTS > L01 ANTINEOPLASTIC AGENTS > L01E PROTEIN KINASE INHIBITORS > L01EL Bruton's tyrosine kinase (BTK) inhibitors > L01EL06 Tirabrutinib
- Drug groups > Antineoplastic > DG01918  Tyrosine kinase inhibitor > DG02022  BTK inhibitor > DG03266  Tirabrutinib
- Target-based classification of drugs > Protein kinases > Non-receptor tyrosine kinases > TEC family > BTK

Comment
- ATC code: L01EL06
- Chemical structure group: DG03266
- Product (DG03266): D11070<JP>

Cross-references
- CAS: 1351636-18-4
- PubChem: 497621007
